Regulon: HcpR regulon
Species: Chloroflexus aggregans DSM 9485
Database: RegPrecise 3
Biological process: Nitrosative stress response
Effector: Nitric oxide
Regulator family: CRP
Regulator locus tag: Cagg_2668, Cagg_2027
Regulog: HcpR - Chloroflexia
Regulator type: Transcription factor
Regulation mode: activator
Size: 4 genes in 2 operons
Method: comparative genomics reconstruction; positions are relative to the first gene's start codon

Regulated operons:
- Rcas_3898-Rcas_3899. Site: AAGTTGCGCTAGCGCAACGT at -86 (score 6.8). Genes: Rcas_3898 (Cagg_2669): Cytochrome c family protein involved in nitrosative stress; Rcas_3899 (Cagg_2670): hypothetical protein involved in nitrosative stress.
- Rcas_3898-Rcas_3899. Site: ATCTTGCGCTAGCGCAACGA at -116 (score 6.5). Genes: Rcas_3898 (Cagg_2026): Cytochrome c family protein involved in nitrosative stress; Rcas_3899 (Cagg_2025): hypothetical protein involved in nitrosative stress.
